MNXR190980: Fatty-acid-CoA thioesterase (decanoate)

Reaction: decanoate + H(+) + CoA = decanoyl-CoA + H2O
Mass and charge balanced.
Compounds:
- decanoate (MNXM1043; chebi:27689), C10H19O2, charge -1, SMILES CCCCCCCCCC(=O)[O-]
- H(+) (MNXM1; mnx:PROTON), H, charge 1, SMILES [H+]
- CoA (MNXM727276; chebi:57287), C21H32N7O16P3S, charge -4, SMILES CC(C)(COP(=O)([O-])OP(=O)([O-])OC[C@H]1O[C@@H](N2C=NC3=C2N=CN=C3N)[C@H](O)[C@@H]1OP(=O)([O-])[O-])[C@@H](O)C(=O)NCCC(=O)NCCS
- decanoyl-CoA (MNXM1092836; chebi:61430), C31H50N7O17P3S, charge -4, SMILES CCCCCCCCCC(=O)SCCNC(=O)CCNC(=O)[C@H](O)C(C)(C)COP(=O)([O-])OP(=O)([O-])OC[C@H]1O[C@@H](N2C=NC3=C2N=CN=C3N)[C@H](O)[C@@H]1OP(=O)([O-])[O-]
- H2O (WATER; mnx:WATER), H2O, charge 0, SMILES [H]O[H]
EC numbers: 3.1.2; 3.1.2.2 (palmitoyl-CoA hydrolase); 3.1.2.20 (acyl-CoA hydrolase)

The same reaction in each source database:
- BiGG FACOAE100 (Fatty-acid-CoA thioesterase (decanoate)): Coenzyme A + Decanoate (n-C10:0) + H+ = Decanoyl-CoA (n-C10:0CoA) + H2O H2O
- BiGG PTE10x (Peroxisomal acyl CoA thioesterase): Coenzyme A + Decanoate (n-C10:0) + H+ = Decanoyl-CoA (n-C10:0CoA) + H2O H2O
- MetaCyc RXN-9628: decanoyl-CoA + H2O => H+ + decanoate + coenzyme A
- Rhea 40059: decanoyl-CoA + H2O = decanoate + CoA + H(+)
- SABIO-RK 6595: H2O + Decanoyl-CoA = Coenzyme A + Decanoate
- ModelSEED rxn08439 (decanoyl-CoA hydrolase; RXN-9628.c; acyl-CoA thioesterase; acyl-coa thiolase (c10:0); fatty-acid-CoA thioesterase (decanoate)): H2O + Decanoyl-CoA = CoA + H+ + Decanoate
- ModelSEED rxn17807 (decanoyl-CoA hydrolase; RXN-9628.m; acyl-CoA thioesterase; acyl-coa thiolase (c10:0); fatty-acid-CoA thioesterase (decanoate)): H2O + Decanoyl-CoA = CoA + H+ + Decanoate
- ModelSEED rxn25712 (decanoyl-CoA hydrolase; RXN-9628.x; acyl-CoA thioesterase; acyl-coa thiolase (c10:0); fatty-acid-CoA thioesterase (decanoate)): H2O + Decanoyl-CoA = CoA + H+ + Decanoate
